PIGL, phosphatidylinositol glycan anchor biosynthesis, class L (Homo sapiens)

Lipid-related gene in the LIPID MAPS Proteome Database (LMP001992). Gene ID 9487. UniProt Q9Y2B2.

Synonyms: CHIME
Map Location: 17p12-p11.2
EC Number: 3.5.1.89
Summary: This gene encodes an enzyme that catalyzes the second step of glycosylphosphatidylinositol (GPI) biosynthesis, which is the de-N-acetylation of N-acetylglucosaminylphosphatidylinositol (GlcNAc-PI). Study of a similar rat enzyme suggests that this protein localizes to the endoplasmic reticulum. [provided by RefSeq, Jul 2008]
Catalytic Activity: 6-(N-acetyl-alpha-D-glucosaminyl)-1- phosphatidyl-1D-myo-inositol + H(2)O = 6-(alpha-D-glucosaminyl)-1- phosphatidyl-1D-myo-inositol + acetate.
Disease: Coloboma, congenital heart disease, ichthyosiform dermatosis, mental retardation and ear anomalies syndrome (CHIME) [MIM
Function: Involved in the second step of GPI biosynthesis. De-N- acetylation of N-acetylglucosaminyl-phosphatidylinositol.
Pathway: Glycolipid biosynthesis; glycosylphosphatidylinositol- anchor biosynthesis.
Similarity: Belongs to the PIGL family.
Subcellular Location: Endoplasmic reticulum membrane {ECO
KEGG pathways: Glycosylphosphatidylinositol(GPI)-anchor biosynthesis; Metabolic pathways
Reactome pathways: Synthesis of glycosylphosphatidylinositol (GPI)
GO function: N-acetylglucosaminylphosphatidylinositol deacetylase activity (NAS)
GO process: cellular protein metabolic process (TAS); C-terminal protein lipidation (TAS); GPI anchor biosynthetic process (NAS); post-translational protein modification (TAS); preassembly of GPI anchor in ER membrane (TAS)
GO component: endoplasmic reticulum membrane (TAS); integral component of membrane (IEA)
Domains: N-acetylglucosaminyl phosphatidylinositol deacetylase-related; Putative deacetylase LmbE-like domain